SBSN: innate immunity interactions
Curated in InnateDB. Organism: Homo sapiens.

- ZSCAN20 interacts with SBSN (physical association). anti tag coimmunoprecipitation, epithelial cell, embryonic kidney cell line, PMID 26186194